Alpha-ribazole biosynthesis in Variovorax paradoxus (strain S110)

Class: Nucleoside biosynthesis

Sub-pathway: alpha-ribazole from 5,6-dimethylbenzimidazole
Step 1 of 2: Nicotinate-nucleotide--dimethylbenzimidazole phosphoribosyltransferase, gene cobT (Vapar_2566), UniProt C5CKN8, EC 2.4.2.21
  5,6-dimethylbenzimidazole + nicotinate beta-D-ribonucleotide = alpha-ribazole 5'-phosphate + nicotinate + H(+) [RHEA:11196]
  Evidence for the pathway: by sequence model
